Pathway: bacteriochlorophyll biosynthesis (light-independent)
Organism: Rhodospirillum centenum (strain ATCC 51521 / SW)

Class: Porphyrin-containing compound metabolism

Member: Light-independent protochlorophyllide reductase iron-sulfur ATP-binding protein, gene bchL (RC1_2112), UniProt B6ITW5, EC 1.3.7.7
  chlorophyllide a + oxidized 2[4Fe-4S]-[ferredoxin] + 2 ADP + 2 phosphate = protochlorophyllide a + reduced 2[4Fe-4S]-[ferredoxin] + 2 ATP + 2 H2O [RHEA:28202]
  Cofactors: [4Fe-4S] cluster
  Evidence for the pathway: by sequence model
